MNXR165527: lysine/arginine leucyltransferase

Reaction: N-terminal L-lysyl-[protein] + L-Leucyl-tRNA(Leu) = N-terminal L-leucyl-L-lysyl-[protein] + tRNA(Leu)
Not balanced or not checked.
EC numbers: 2.3.2.6 (lysine/arginine leucyltransferase)

The same reaction in each source database:
- Rhea 12340: N-terminal L-lysyl-[protein] + L-leucyl-tRNA(Leu) = N-terminal L-leucyl-L-lysyl-[protein] + tRNA(Leu) + H(+)
